# TIRAP
Type: protein
Organism: Homo sapiens
Identifier: P58753
Protein name: Toll/interleukin-1 receptor domain-containing adapter protein

Targets:
1. TIRAP up-regulates the activity of AGER by binding. PMID 21829704
2. TIRAP up-regulates the activity of MYD88 by binding. PMID 11544529, PMID 25948473
3. TIRAP up-regulates the activity of TRAF6 by binding. PMID 19592497